tubocapsenolide A
Homo sapiens, Comparative Toxicogenomics Database, MeSH C000721052

Tubocapsenolide A results in decreased expression of protein:
- CCND1, CCND3, CCNE1, CDK2, CDK4, CDK6 (PMID 35024182)
- BCL2, CDH2, MKI67, MMP2 (PMID 30199842)

Tubocapsenolide A results in increased degradation of protein:
- AKT1, CCND1, CDK4, RAF1 (PMID 18442981)

Tubocapsenolide A results in increased expression of protein:
- BAX, CDH1 (PMID 30199842)
- CDKN1A, CDKN1B (PMID 18442981)

Tubocapsenolide A results in decreased phosphorylation of protein:
- JAK3, STAT3 (PMID 35024182)
- RB1 (PMID 18442981)

Tubocapsenolide A results in increased cleavage of protein:
- CASP3, PARP1 (PMID 18442981)

Tubocapsenolide A results in increased activity of protein:
- PTPN11, PTPN6 (PMID 35024182)

Tubocapsenolide A affects the localization of protein:
- STAT3 (PMID 35024182)

Tubocapsenolide A results in increased degradation of protein mutant form:
- TP53 (PMID 18442981)

Interactions in context:
- Acetylcysteine inhibits the reaction [tubocapsenolide A results in increased degradation of AKT1 protein] (PMID 18442981)
- benzyloxycarbonyl-isoleucyl-glutamyl(O-tert-butyl)-alanyl-leucinal inhibits the reaction [tubocapsenolide A results in increased degradation of AKT1 protein] (PMID 18442981)
- benzyloxycarbonylleucyl-leucyl-leucine aldehyde inhibits the reaction [tubocapsenolide A results in increased degradation of AKT1 protein] (PMID 18442981)
- tubocapsenolide A results in decreased expression of and results in increased cleavage of CASP3 protein (PMID 35024182)
- tubocapsenolide A results in decreased expression of and results in increased cleavage of CASP7 protein (PMID 35024182)
- tubocapsenolide A results in decreased expression of and results in increased cleavage of CASP9 protein (PMID 35024182)
- Acetylcysteine inhibits the reaction [tubocapsenolide A results in increased degradation of CDK4 protein] (PMID 18442981)
- tubocapsenolide A inhibits the reaction [EGF protein results in increased activity of and results in increased phosphorylation of STAT3 protein] (PMID 35024182)
- tubocapsenolide A inhibits the reaction [IL6 protein results in increased activity of and results in increased phosphorylation of STAT3 protein] (PMID 35024182)
- tubocapsenolide A inhibits the reaction [IL6 protein results in increased phosphorylation of STAT3 protein] (PMID 35024182)
- pervanadate inhibits the reaction [tubocapsenolide A results in decreased phosphorylation of JAK1 protein] (PMID 35024182)
- tubocapsenolide A results in decreased expression of and results in decreased phosphorylation of JAK1 protein (PMID 35024182)
- pervanadate inhibits the reaction [tubocapsenolide A results in decreased phosphorylation of JAK2 protein] (PMID 35024182)
- tubocapsenolide A results in decreased expression of and results in decreased phosphorylation of JAK2 protein (PMID 35024182)
- pervanadate inhibits the reaction [tubocapsenolide A results in decreased phosphorylation of JAK3 protein] (PMID 35024182)
- benzyloxycarbonylvalyl-alanyl-aspartyl fluoromethyl ketone inhibits the reaction [tubocapsenolide A results in increased cleavage of PARP1 protein] (PMID 18442981)
- PTPN11 protein affects the reaction [tubocapsenolide A results in decreased phosphorylation of STAT3 protein] (PMID 35024182)
- tubocapsenolide A binds to and results in increased activity of PTPN11 protein (PMID 35024182)
- [tubocapsenolide A co-treated with NSC-87877] results in decreased activity of PTPN11 protein (PMID 35024182)
- [tubocapsenolide A co-treated with pervanadate] results in decreased activity of PTPN11 protein (PMID 35024182)
- tubocapsenolide A inhibits the reaction [NSC-87877 results in decreased activity of PTPN11 protein] (PMID 35024182)
- tubocapsenolide A inhibits the reaction [pervanadate results in decreased activity of PTPN11 protein] (PMID 35024182)
- PTPN6 protein affects the reaction [tubocapsenolide A results in decreased phosphorylation of STAT3 protein] (PMID 35024182)
- Acetylcysteine inhibits the reaction [tubocapsenolide A results in increased degradation of RAF1 protein] (PMID 18442981)
- NSC-87877 inhibits the reaction [tubocapsenolide A results in decreased phosphorylation of STAT3 protein] (PMID 35024182)
- pervanadate inhibits the reaction [tubocapsenolide A results in decreased phosphorylation of STAT3 protein] (PMID 35024182)
- tubocapsenolide A results in decreased activity of and results in decreased phosphorylation of STAT3 protein (PMID 35024182)
- U 0126 promotes the reaction [tubocapsenolide A results in decreased phosphorylation of STAT3 protein] (PMID 35024182)

Effects on cell and tissue processes:
- 6-hydroxy-2,5,7,8-tetramethylchroman-2-carboxylic acid inhibits the reaction [tubocapsenolide A results in increased apoptotic process], in Breast, Cell Line, Tumor (PMID 18442981)
- Acetylcysteine inhibits the reaction [tubocapsenolide A results in increased apoptotic process], in Breast, Cell Line, Tumor (PMID 18442981)
- Ascorbic Acid inhibits the reaction [tubocapsenolide A results in increased apoptotic process], in Breast, Cell Line, Tumor (PMID 18442981)
- tubocapsenolide A results in increased apoptotic process, in Bone and Bones, Cell Line, Tumor (PMID 35024182)
- tubocapsenolide A results in increased apoptotic process, in Breast, Cell Line, Tumor (PMID 18442981, 30199842)
- tubocapsenolide A results in decreased cell chemotaxis, in Breast, Cell Line, Tumor (PMID 30199842)
- tubocapsenolide A results in decreased cell growth, in Bone and Bones, Cell Line, Tumor (PMID 35024182)
- tubocapsenolide A results in decreased cell population proliferation, in Bone and Bones, Cell Line, Tumor (PMID 35024182)
- tubocapsenolide A results in decreased cell population proliferation, in Breast, Cell Line, Tumor (PMID 18442981, 30199842)
- Acetylcysteine inhibits the reaction [tubocapsenolide A results in decreased cellular metabolic process], in Breast, Cell Line, Tumor (PMID 18442981)
- NSC-87877 inhibits the reaction [tubocapsenolide A results in decreased cellular metabolic process], in Bone and Bones, Cell Line, Tumor (PMID 35024182)
- pervanadate inhibits the reaction [tubocapsenolide A results in decreased cellular metabolic process], in Bone and Bones, Cell Line, Tumor (PMID 35024182)
- PTPN11 protein affects the reaction [tubocapsenolide A results in decreased cellular metabolic process], in Bone and Bones, Cell Line, Tumor (PMID 35024182)
- tubocapsenolide A results in decreased cellular metabolic process, in Bone and Bones, Cell Line, Tumor (PMID 35024182)
- tubocapsenolide A results in decreased cellular metabolic process, in Breast, Cell Line, Tumor (PMID 18442981, 30199842)
- tubocapsenolide A results in decreased cellular metabolic process, in HCT116 Cells (PMID 30199842)
- tubocapsenolide A results in decreased cellular metabolic process, in Liver, Cell Line, Tumor (PMID 30199842)
- tubocapsenolide A results in decreased cellular metabolic process, in Intestine, Large, Cell Line, Tumor (PMID 30199842)
- [tubocapsenolide A affects mitotic cell cycle process] which affects G0 to G1 transition, in Bone and Bones, Cell Line, Tumor (PMID 35024182)
- [tubocapsenolide A affects mitotic cell cycle process] which results in increased G2/M transition of mitotic cell cycle, in Bone and Bones, Cell Line, Tumor (PMID 35024182)
- tubocapsenolide A affects glutathione metabolic process, in Breast, Cell Line, Tumor (PMID 18442981)
- [tubocapsenolide A affects glutathione metabolic process] which results in decreased abundance of Glutathione, in Breast, Cell Line, Tumor (PMID 18442981)
- tubocapsenolide A affects mitotic cell cycle process, in Bone and Bones, Cell Line, Tumor (PMID 35024182)
- tubocapsenolide A affects mitotic cell cycle process, in Breast, Cell Line, Tumor (PMID 18442981)
- [tubocapsenolide A affects mitotic cell cycle process] which results in decreased mitotic S phase, in Breast, Cell Line, Tumor (PMID 18442981)
- [tubocapsenolide A affects mitotic cell cycle process] which results in increased mitotic G1 phase, in Breast, Cell Line, Tumor (PMID 18442981)
- tubocapsenolide A affects protein import into nucleus, in Bone and Bones, Cell Line, Tumor (PMID 35024182)
- [tubocapsenolide A affects protein import into nucleus] which results in decreased import of STAT3 protein, in Bone and Bones, Cell Line, Tumor (PMID 35024182)
- tubocapsenolide A results in increased protein tyrosine phosphatase activity, in Bone and Bones, Cell Line, Tumor (PMID 35024182)
- 6-hydroxy-2,5,7,8-tetramethylchroman-2-carboxylic acid inhibits the reaction [[tubocapsenolide A affects reactive oxygen species metabolic process] which results in increased abundance of Reactive Oxygen Species], in Breast, Cell Line, Tumor, Intracellular Space (PMID 18442981)
- Acetylcysteine inhibits the reaction [[tubocapsenolide A affects reactive oxygen species metabolic process] which results in increased abundance of Reactive Oxygen Species], in Breast, Cell Line, Tumor, Intracellular Space (PMID 18442981)
- Ascorbic Acid inhibits the reaction [[tubocapsenolide A affects reactive oxygen species metabolic process] which results in increased abundance of Reactive Oxygen Species], in Breast, Cell Line, Tumor, Intracellular Space (PMID 18442981)
- tubocapsenolide A affects reactive oxygen species metabolic process, in Breast, Cell Line, Tumor, Intracellular Space (PMID 18442981, 30199842)
- [tubocapsenolide A affects reactive oxygen species metabolic process] which results in increased abundance of Reactive Oxygen Species, in Breast, Cell Line, Tumor, Intracellular Space (PMID 18442981, 30199842)
- tubocapsenolide A affects regulation of mitochondrial membrane potential, in Breast, Cell Line, Tumor, Mitochondria (PMID 30199842)
- tubocapsenolide A results in decreased wound healing, spreading of cells, in Breast, Cell Line, Tumor (PMID 30199842)
